# DPH2
Organism: Homo sapiens
Identifier: Q9BQC3
Protein name: 2-(3-amino-3-carboxypropyl)histidine synthase subunit 2

Regulation collected from pathway and interaction resources:
1. MYC (Myc proto-oncogene protein) activates DPH2 [SPIKE; PMID 17093053]
2. AR (Androgen receptor) regulates transcription of DPH2 [HTRIdb; PMID 20610535]

Intercellular roles and location: intracellular